EC 6.3.1.13: L-cysteine:1D-myo-inositol 2-amino-2-deoxy-alpha-D-glucopyranoside ligase (BRENDA)
Reaction: 1-O-(2-amino-2-deoxy-alpha-D-glucopyranosyl)-1D-myo-inositol + L-cysteine + ATP = 1-O-[2-(L-cysteinamido)-2-deoxy-alpha-D-glucopyranosyl]-1D-myo-inositol + AMP + diphosphate
Class: Ligases > Forming carbon-nitrogen bonds > Acid—ammonia (or amine) ligases (amide synthases)
Synonyms: Cys:GlcN-Ins ligase, cysteine ligase, L-cysteine:1-D-myo-inosityl 2-amino-2-deoxy-alpha-D-glucopyranoside ligase, More, MshC, MshC ligase, mycothiol ligase
MetaCyc pathways: mycothiol biosynthesis

Protein:
- Mycolicibacterium smegmatis, Mycobacterium tuberculosis [Fan 2007, Gutierrez-Lugo 2006, Tremblay 2008, Williams 2008, Gutierrez-Lugo 2009, Gutierrez-Lugo 2011]
- RHA1, generation of an MshC mutant (RHA1_022) in RHA1; Rhodococcus jostii [Dosanjh 2008]
- gene mshC; Mycobacterium tuberculosis, Mycobacterium tuberculosis Rv2130c, Mycobacterium tuberculosis variant bovis [Newton 2006, Vilcheze 2011]
- gene mshC, formerly gene cys2; Mycobacterium tuberculosis [Sareen 2002]
- gene mshC, formerly gene cys2, 2 different splicing variants due to a second start codon; Mycolicibacterium smegmatis, Mycolicibacterium smegmatis mc(2)155 [Sareen 2002]
- mshC (A0QZY0); Mycolicibacterium smegmatis, Mycolicibacterium smegmatis mc2155 [Vargas 2016]
- mshC (P9WJM9); Mycobacterium tuberculosis, Mycobacterium tuberculosis ATCC 25618 / H37Rv [Patel 2017]

Reaction and mechanism:
- 1-O-(2-amino-2-deoxy-alpha-D-glucopyranosyl)-1D-myo-inositol + L-cysteine + ATP = 1-O-[2-(L-cysteinamido)-2-deoxy-alpha-D-glucopyranosyl]-1D-myo-inositol + AMP + diphosphate (Bi Uni Uni Bi Ping Pong reaction mechanism); Mycolicibacterium smegmatis [Fan 2007]
- 1-O-(2-amino-2-deoxy-alpha-D-glucopyranosyl)-1D-myo-inositol + L-cysteine + ATP = 1-O-[2-(L-cysteinamido)-2-deoxy-alpha-D-glucopyranosyl]-1D-myo-inositol + AMP + diphosphate (the mechanism of MshC has been proposed as bi-uni-uni-bi ping pong using steady state kinetics and positional isotope exchange studies. In the first phase of the enzymatic reaction, the nucleophilic attack of carboxylate of cysteine onto the phosphate of ATP leads to the formation of the cysteine-adenylate intermediate releasing inorganic diphosphate. This cysteine-adenylate intermediate is attacked by the amine of GlcN-Ins to form Cys-GlcN-Ins and in the process releases AMP, which completes the second phase of the enzymatic reaction, overview. During this stage, the reacting substrates and coenzymes are held in place by the amino acid residues W227, H55, T46, and D251); Mycobacterium tuberculosis [Patel 2017]

Natural substrates and products:
- penultimate enzyme in the mycothiol biosynthetic pathway; Mycolicibacterium smegmatis [Tremblay 2008]
- 1-O-(2-amino-2-deoxy-alpha-D-glucopyranosyl)-1D-myo-inositol + L-cysteine + ATP -> 1-O-[2-(L-cysteinamido)-2-deoxy-alpha-D-glucopyranosyl]-1D-myo-inositol + AMP + diphosphate; Mycobacterium tuberculosis, Mycobacterium tuberculosis ATCC 25618 / H37Rv, Mycolicibacterium smegmatis, Mycolicibacterium smegmatis mc2155 [Patel 2017, Vargas 2016]
- 1-O-(2-amino-2-deoxy-alpha-D-glucopyranosyl)-1D-myo-inositol + L-cysteine + ATP -> 1-O-[2-(L-cysteinamido)-2-deoxy-alpha-D-glucopyranosyl]-1D-myo-inositol + AMP + diphosphate (a key step in mycothiol, i.e. 1-D-myo-inosityl-2-(N-acetyl-L-cysteinyl)amido-2-deoxy-R-D-glucopyranoside or MSH or AcCys-GlcN-Ins, biosynthesis, mycothiol is produced to act against oxidative and antibiotic stress and is essential for cell growth, biosynthetic pathway, overview); Mycolicibacterium smegmatis [Fan 2007]
- 1-O-(2-amino-2-deoxy-alpha-D-glucopyranosyl)-1D-myo-inositol + L-cysteine + ATP -> 1-O-[2-(L-cysteinamido)-2-deoxy-alpha-D-glucopyranosyl]-1D-myo-inositol + AMP + diphosphate (enzyme is important in the biosynthesis of mycothiol, which plays a role in protecting bacteria against oxidative stress); Mycolicibacterium smegmatis, Mycobacterium tuberculosis, Mycolicibacterium smegmatis mc(2)155 [Sareen 2002]
- 1-O-(2-amino-2-deoxy-alpha-D-glucopyranosyl)-1D-myo-inositol + L-cysteine + ATP -> 1-O-[2-(L-cysteinamido)-2-deoxy-alpha-D-glucopyranosyl]-1D-myo-inositol + AMP + diphosphate (inactivation of the mshC gene in RHA1 results in the accumulation of the MSH pathway intermediate, 1D-myo-inositol 2-amino-2-deoxy-alpha-D-glucopyranoside. The mutant is deficient in the biochemical degradation of a number of xenobiotics metabolized by the parent strain, it shows increased susceptibility to a number of antibiotics and it shows unusual growth characteristics, exhibiting a long lag phase before normal exponential growth); Rhodococcus jostii [Dosanjh 2008]
- 1-O-(2-amino-2-deoxy-alpha-D-glucopyranosyl)-1D-myo-inositol + L-cysteine + ATP -> 1-O-[2-(L-cysteinamido)-2-deoxy-alpha-D-glucopyranosyl]-1D-myo-inositol + AMP + diphosphate (key enzyme in the biosynthesis of mycothiol, pathway overview); Mycolicibacterium smegmatis [Gutierrez-Lugo 2006]
- 1-O-(2-amino-2-deoxy-alpha-D-glucopyranosyl)-1D-myo-inositol + L-cysteine + ATP -> 1-O-[2-(L-cysteinamido)-2-deoxy-alpha-D-glucopyranosyl]-1D-myo-inositol + AMP + diphosphate (the ATP-dependent ligation of Cys to GlcNIns is a key step in mycothiol biosynthesis, catalyzed by MshC, which is essential for growth of Mycobacterium tuberculosis); Mycobacterium tuberculosis, Mycobacterium tuberculosis Rv2130c [Newton 2006]
- 1-O-(2-amino-2-deoxy-alpha-D-glucopyranosyl)-1D-myo-inositol + L-cysteine + ATP -> 1-O-[2-(L-cysteinamido)-2-deoxy-alpha-D-glucopyranosyl]-1D-myo-inositol + AMP + diphosphate (the product 1D-myo-inositol 2-(L-cysteinyl)amido-2-deoxy-alpha-D-glucopyranoside is an intermediate in the biosynthetic pathway of mycothiol. Mycothiol is produced by Mycobacterium tuberculosis to maintain an intracellular reducing environment and protect against oxidative and antibiotic induced stress. The biosynthesis of mycothiol is essential for cell growth); Mycolicibacterium smegmatis [Williams 2008]

Substrates and products:
- 1-O-(2-amino-2-deoxy-alpha-D-glucopyranosyl)-1D-myo-inositol + L-cysteine + ATP -> 1-O-[2-(L-cysteinamido)-2-deoxy-alpha-D-glucopyranosyl]-1D-myo-inositol + AMP + diphosphate; Mycolicibacterium smegmatis, Mycobacterium tuberculosis, Mycolicibacterium smegmatis mc(2)155, Mycobacterium tuberculosis Rv2130c [Sareen 2002, Newton 2006, Fan 2007, Gutierrez-Lugo 2006]
- 1-O-(2-amino-2-deoxy-alpha-D-glucopyranosyl)-1D-myo-inositol + L-cysteine + ATP -> 1-O-[2-(L-cysteinamido)-2-deoxy-alpha-D-glucopyranosyl]-1D-myo-inositol + AMP + diphosphate (positional isotope exchange analysis confirms that MshC catalyzes the formation of a kinetically competent cysteinyl-adenylate intermediate after the addition of ATP and cysteine); Mycolicibacterium smegmatis [Williams 2008]

Cofactors:
- ATP; Mycobacterium tuberculosis, Mycolicibacterium smegmatis [Newton 2006, Fan 2007, Patel 2017, Vargas 2016]
- ATP (dependent on); Mycolicibacterium smegmatis, Mycobacterium tuberculosis [Sareen 2002]

Metals and ions:
- Mg2+; Mycobacterium tuberculosis, Mycolicibacterium smegmatis [Newton 2006, Fan 2007]
- Mg2+ (required); Mycobacterium tuberculosis, Mycolicibacterium smegmatis [Patel 2017, Vargas 2016]

Inhibitors (-):
- not inhibitory: aminoacyl-t-RNA synthetase inhibitors ochratoxin A, borrelidin, cispentacin, mupirocin, seryl ulfamoyl adenosine, aspartyl ulfamoyl adenosine; Mycobacterium tuberculosis [Gutierrez-Lugo 2011]
- screening for inhibitor molecules; Mycobacterium tuberculosis [Newton 2006]
- the enzyme structure is critical to developing potential inhibitors, synthesis of substrate analogues as potential inhibitors for the MshC enzyme. Target molecules are synthesized employing a Schmidt glycosylation strategy using an enantiomerically pure inositol acceptor and 2-deoxy trichloroacetimidate glycosyl donors with glycosylation yields greater than 70% and overall yields over 5%. The inositol acceptor is obtained via chiral resolution of myo-inositol; Mycobacterium tuberculosis [Patel 2017]
- 1,3,4,6-tetra-O-acetyl-2-deoxy-2-azido-D-glucopyranose; Mycobacterium tuberculosis [Patel 2017]
- 1,3,4,6-tetra-O-acetyl-2-deoxy-2-fluoro-alpha-D-mannopyranose; Mycobacterium tuberculosis [Patel 2017]
- 1,3,4,6-tetra-O-acetyl-2-deoxy-2-fluoro-D-glucopyranose; Mycobacterium tuberculosis [Patel 2017]
- 1-D-myo-inositol 2-azido-2-deoxy-alpha-D-glucopyranoside; Mycobacterium tuberculosis [Patel 2017]
- 1-D-myo-inositol 2-fluoro-2-deoxy-alpha-D-glucopyranoside; Mycobacterium tuberculosis [Patel 2017]
- 2,3:4,5-di-O-cyclohexylidene-(1R)-menthyloxycarbonyl-D-myo-inositol; Mycobacterium tuberculosis [Patel 2017]
- 2,3:4,5-di-O-cyclohexylidene-D-myo-inositol; Mycobacterium tuberculosis [Patel 2017]
- 3,4,6-tri-O-acetyl-2-deoxy-2-azido-D-glucopyranose; Mycobacterium tuberculosis [Patel 2017]
- 3,4,6-tri-O-acetyl-2-deoxy-2-azido-D-glucopyranosyl trichloroacetimidate; Mycobacterium tuberculosis [Patel 2017]
- 3,4,6-tri-O-acetyl-2-deoxy-2-fluoro-D-glucopyranose; Mycobacterium tuberculosis [Patel 2017]
- 3,4,6-tri-O-acetyl-2-deoxy-2-fluoro-D-glucopyranosyl trichloroacetimidate; Mycobacterium tuberculosis [Patel 2017]
- 5'-O-(N-(L-cysteinyl)-sulfamoyl) dequalinium chloride adenosine; Mycobacterium tuberculosis [Patel 2017]
- 5'-O-[N-(L-cysteinyl)sulfamonyl]adenosine (a stable bisubstrate analogue, exhibits competitive inhibition versus ATP and noncompetitive inhibition versus cysteine); Mycolicibacterium smegmatis [Fan 2007]
- 5'-O-[N-(L-cysteinyl)sulfamonyl]adenosine (competitive inhibition); Mycolicibacterium smegmatis [Tremblay 2008]
- 6-O-benzyl-2,3; 4,5-di-O-cyclohexylidene-(1R)-menthyloxycarbonyl-D-myo-inositol; Mycobacterium tuberculosis [Patel 2017]
- 6-O-benzyl-2,3; 4,5-di-O-cyclohexylidene-D-myo-inositol; Mycobacterium tuberculosis [Patel 2017]
- 6-O-benzyl-O-(3,4,6-tri-O-acetyl-2-deoxy-2-azido-alpha-D-glucopyranosyl)-(1 <->1)-2,3:4,5-di-O-cyclohexylidene-D-myo-inositol; Mycobacterium tuberculosis [Patel 2017]
- 6-O-benzyl-O-(3,4,6-tri-O-acetyl-2-deoxy-2-fluoro-alpha-D-glucopyranosyl)-(1<->1)-2,3:4,5-di-O-cyclohexylidene-D-myo-inositol; Mycobacterium tuberculosis [Patel 2017]
- cysteinyl sulfamoyl adenosine (selective, discrimination of aminoacyl-t-RNA synthetase inhibitors occurs at the amino acid moiety); Mycobacterium tuberculosis [Gutierrez-Lugo 2011]
- dequalinium chloride; Mycobacterium tuberculosis [Patel 2017]
- dequalinium chloride (ATP-competitive inhibitor of MshC, binds MshC with a KD of 0.22 microM, and inhibits the growth of Mycobacterium tuberculosis under aerobic and anaerobic conditions with minimum inhibitory and anaerobic bactericidal concentrations of 1.2 and 0.3 microg/ml, respectively); Mycobacterium tuberculosis [Gutierrez-Lugo 2009]
- NTF1836; Mycobacterium tuberculosis [Patel 2017]
- O-(3,4,6-tri-O-acetyl-2-deoxy-2-fluoro-alpha-D-glucopyranosyl)-(1<->1)-2,3:4,5-di-O-cyclohexylidene-D-myo-inositol; Mycobacterium tuberculosis [Patel 2017]

Ki:
- 0.00031 mM for 5'-O-[N-(L-cysteinyl)sulfamonyl]adenosine (versus ATP); Mycolicibacterium smegmatis [Fan 2007]

IC50:
- 0.00005 mM for cysteinyl sulfamoyl adenosine (pH not specified in the publication, temperature not specified in the publication); Mycobacterium tuberculosis [Gutierrez-Lugo 2011]
- 0.024 mM for dequalinium (pH 8.0, 22°C); Mycobacterium tuberculosis [Gutierrez-Lugo 2009]

KM:
- steady-state and pre-steady-state kinetic analysis, single-turnover reactions of the first and second half reactions; Mycolicibacterium smegmatis [Fan 2007]
- 0.04 mM for L-cysteine (pH 7.5, 37°C); Mycolicibacterium smegmatis [Sareen 2002]
- 0.072 mM for 1D-myo-inositol 2-amino-2-deoxy-alpha-D-glucopyranoside (pH 7.5, 37°C); Mycolicibacterium smegmatis [Sareen 2002]
- 0.1 mM for L-cysteine (pH 7.8, 25°C, recombinant enzyme); Mycolicibacterium smegmatis [Fan 2007]
- 0.16 mM for 1-O-(2-amino-2-deoxy-alpha-D-glucopyranosyl)-1D-myo-inositol (pH 7.8, 25°C, recombinant enzyme); Mycolicibacterium smegmatis [Fan 2007]
- 1.8 mM for ATP (pH 7.8, 25°C, recombinant enzyme); Mycolicibacterium smegmatis [Fan 2007]

kcat:
- 3.15 s-1 for 1-O-(2-amino-2-deoxy-alpha-D-glucopyranosyl)-1D-myo-inositol (pH 7.8, 25°C, recombinant enzyme); Mycolicibacterium smegmatis [Fan 2007]

Specific activity:
- spectrophotometric assay method development with coupling of diphosphatase to convert diphosphate to phosphate and spectrophotometric detection of the latter via the phosphomolybdate complex with malachite green, overview; Mycobacterium tuberculosis [Newton 2006]
- 0.009 µmol/min/mg (purified recombinant GST-tagged MshC); Mycolicibacterium smegmatis [Gutierrez-Lugo 2006]
- 0.025 µmol/min/mg (purified recombinant maltose binding protein-MshC); Mycolicibacterium smegmatis [Gutierrez-Lugo 2006]
- 0.054 µmol/min/mg (purified enzyme); Mycolicibacterium smegmatis [Sareen 2002]
- 0.15 µmol/min/mg (purified recombinant enzyme); Mycobacterium tuberculosis [Newton 2006]

Function:
- malfunction (Mycobacterium smegmatis mutants disrupted in mscR, coding for a dual function S-nitrosomycothiol reductase and formaldehyde dehydrogenase, and mshC, coding for a mycothiol ligase, EC 6.3.1.13, and lacking mycothiol (MSH), are more susceptible to S-nitrosoglutathione (GSNO) and aldehydes than wild-type. MSH is a cofactor for MscR, and both mshC and mscR are induced by GSNO and aldehydes. The transposon mutant, S24, disrupted in mshC, is most sensitive to killing by GSNO); Mycolicibacterium smegmatis [Vargas 2016]
- malfunction (mutants defective in mycothiol biosynthesis show mutations in genes coding for the glycosyltransferase (mshA) or the cysteine ligase (mshC). These mutants show low-level resistance to isoniazid but are highly resistant to ethionamide, mutations in mycothiol biosynthesis genes may contribute to isoniazid or ethionamide resistance across mycobacterial species); Mycobacterium tuberculosis variant bovis [Vilcheze 2011]
- metabolism (mycothiol cysteine ligase (MshC) is a key enzyme in the mycothiol (MSH) biosynthesis, mycothiol biosynthesis and metabolic pathway, overview); Mycobacterium tuberculosis [Patel 2017]
- metabolism (the enzyme catalyzes the fourth step of a five step mycothiol, MSH, biosynthetic pathway); Mycolicibacterium smegmatis [Vargas 2016]
- physiological function (mycothiol and S-nitrosomycothiol reductase are required for normal biofilm formation in Mycobacterium smegmatis); Mycolicibacterium smegmatis [Vargas 2016]
- physiological function (mycothiol cysteine ligase (MshC) is a key enzyme in the mycothiol (MSH) biosynthesis. The function of MshC is irreplaceable); Mycobacterium tuberculosis [Patel 2017]

Expression:
- up-regulated (gene mshC is induced by S-nitrosoglutathione (GSNO) and aldehydes. Gene mshC expression increases under aldehyde stress and nitrosative stress); Mycolicibacterium smegmatis [Vargas 2016]

Variants:
- generation of mshC transposon disruption mutants, with or without co-disruption of gene mscR; Mycolicibacterium smegmatis [Vargas 2016]
- mutant mc24980attB::pMV361::mshCBo shows 169% activity compared to the wild-type enzyme; Mycobacterium tuberculosis variant bovis [Vilcheze 2011]
- del D86 (naturally occuring mutation, del bp 255-257, the mutant shows 6.9% activity compared to the wild-type); Mycobacterium tuberculosis variant bovis [Vilcheze 2011]
- G54S (naturally occuring mutation, inactive mutant); Mycobacterium tuberculosis variant bovis [Vilcheze 2011]
- P47R (naturally occuring mutation, inactive mutant); Mycobacterium tuberculosis variant bovis [Vilcheze 2011]

Subunits:
- monomer (1 * 47000, recombinant His-tagged enzyme, 1 * 47562, amino acid sequence calculation); Mycolicibacterium smegmatis [Fan 2007]

Molecular weight:
- 40700 Da (recombinant His-tagged enzyme, gel filtration); Mycolicibacterium smegmatis [Fan 2007]
- 47000 Da (1 * 47000, recombinant His-tagged enzyme, 1 * 47562, amino acid sequence calculation); Mycolicibacterium smegmatis [Fan 2007]
- 47562 Da (1 * 47000, recombinant His-tagged enzyme, 1 * 47562, amino acid sequence calculation); Mycolicibacterium smegmatis [Fan 2007]

pH optimum:
- 7.5 (assay at); Mycolicibacterium smegmatis [Sareen 2002]
- 7.8 (assay at); Mycolicibacterium smegmatis [Fan 2007]
- 8.5; Mycobacterium tuberculosis [Newton 2006]

Temperature optimum:
- 23 °C (assay at); Mycobacterium tuberculosis [Newton 2006]
- 25 °C (assay at); Mycolicibacterium smegmatis [Fan 2007]

Crystal structure:
- incubation of the enzyme with the cysteinyl adenylate analogue, 5'-O-[N-(L-cysteinyl)-sulfamonyl]adenosine, followed by a 24 h limited trypsin proteolysis yields an enzyme preparation that readily crystallizes, 1.6 A crystal structure; Mycolicibacterium smegmatis [Tremblay 2008]

Cloning:
- DNA and amino acid sequence determination and analysis, expression in Escherichia coli BL21(DE3) as His-tagged enzyme; Mycobacterium tuberculosis [Sareen 2002]
- DNA and amino acid sequence determination and analysis, expression in Escherichia coli BL21(DE3) as N-terminally His-tagged enzyme; Mycolicibacterium smegmatis [Sareen 2002]
- expression of His-tagged enzyme in Escherichia coli strain BL21; Mycolicibacterium smegmatis [Fan 2007]
- gene mshC, construction of three N-terminal-MshC fusion proteins where N-terminal tags include the B1 domain of 1. streptococcal protein G to give GB1-MshC, 2. glutathione-S-transferase to give GST-MshC, and 3. maltose binding protein to give MBP-MshC, for expression in M. smegmatis, expression in enzyme-deficient mutant strain mc2155, i.e. I64 L205P, optimization of recombinant enzyme expression, overview; Mycolicibacterium smegmatis [Gutierrez-Lugo 2006]
- gene mshC, enzyme expression analysis; Mycolicibacterium smegmatis [Vargas 2016]
- gene mshC, expression in the mshC-deficient mutant strain I64 of Mycobacterium smegmatis, expression as insoluble protein in Escherichia coli; Mycobacterium tuberculosis [Newton 2006]

Purification:
- 2400fold, 2 peaks; Mycolicibacterium smegmatis [Sareen 2002]
- recombinant enzyme from mshC-deficient mutant strain I64 of Mycobacterium smegmatis by ammonium sulfate fractionation, anion exchange chromatography, hydroxyapatite chromatography, and gel filtration; Mycobacterium tuberculosis [Newton 2006]
- recombinant GST-tagged MshC and recombinant maltose binding protein-MshC by affinity chromatography on glutathione and amylose resins, respectively; Mycolicibacterium smegmatis [Gutierrez-Lugo 2006]
- recombinant His-tagged enzyme from Escherichia coli strain BL21 by nickel affinity chromatography and gel filtration to about 95% purity; Mycolicibacterium smegmatis [Fan 2007]

Application:
- drug development (MshC may represent a novel target for new classes of antituberculars); Mycolicibacterium smegmatis [Gutierrez-Lugo 2006]
- drug development (mycothiol cysteine ligase (MshC) is a promising target for developing anti-mycobacterial compounds); Mycobacterium tuberculosis [Patel 2017]
- drug development (the enzyme is a potential target for drugs directed against tuberculosis); Mycobacterium tuberculosis [Newton 2006]
- pharmacology (enzyme is a traget for drug development against actinomycetes); Mycolicibacterium smegmatis, Mycobacterium tuberculosis [Sareen 2002]

Names used:
- enzyme is related to class I cysteinyl-tRNA synthetase; Mycolicibacterium smegmatis, Mycobacterium tuberculosis [Sareen 2002]
- Cys:GlcN-Ins ligase; Mycolicibacterium smegmatis, Mycobacterium tuberculosis [Sareen 2002]
- cysS2; Mycobacterium tuberculosis [Patel 2017]
- cysteine ligase; Mycolicibacterium smegmatis [Fan 2007]
- L-cysteine:1-D-myo-inosityl 2-amino-2-deoxy-alpha-D-glucopyranoside ligase; Mycobacterium tuberculosis [Newton 2006]
- MSH ligase; Mycolicibacterium smegmatis [Vargas 2016]
- MshC; Mycobacterium tuberculosis, Mycolicibacterium smegmatis, Rhodococcus jostii, Mycobacterium tuberculosis variant bovis [Newton 2006, Fan 2007, Gutierrez-Lugo 2006, Tremblay 2008, Williams 2008, Dosanjh 2008, Vilcheze 2011, Patel 2017, Vargas 2016]
- MshC ligase; Mycolicibacterium smegmatis, Mycobacterium tuberculosis [Sareen 2002]
- MTCY261.29c; Mycobacterium tuberculosis [Patel 2017]
- mycothiol cysteine ligase; Mycobacterium tuberculosis [Patel 2017]
- mycothiol ligase; Mycolicibacterium smegmatis [Gutierrez-Lugo 2006, Vargas 2016]
- Rv2130c; Mycobacterium tuberculosis [Patel 2017]

References:
[Sareen 2002] Sareen, D.; Steffek, M.; Newton, G.L.; Fahey, R.C. ATP-dependent L-cysteine:1D-myo-inosityl 2-amino-2-deoxy-alpha-D-glucopyranoside ligase, mycothiol biosynthesis enzyme MshC, is related to class I cysteinyl-tRNA synthetases (2002), Biochemistry, 41, 6885-6890.
[Newton 2006] Newton, G.L.; Ta, P.; Sareen, D.; Fahey, R.C. A coupled spectrophotometric assay for l-cysteine:1-D-myo-inosityl 2-amino-2-deoxy-alpha-D-glucopyranoside ligase and its application for inhibitor screening (2006), Anal. Biochem., 353, 167-173.
[Fan 2007] Fan, F.; Luxenburger, A.; Painter, G.F.; Blanchard, J.S. Steady-state and pre-steady-state kinetic analysis of Mycobacterium smegmatis cysteine ligase (MshC) (2007), Biochemistry, 46, 11421-11429.
[Gutierrez-Lugo 2006] Gutierrez-Lugo, M.T.; Newton, G.L.; Fahey, R.C.; Bewley, C.A. Cloning, expression and rapid purification of active recombinant mycothiol ligase as B1 immunoglobulin binding domain of streptococcal protein G, glutathione-S-transferase and maltose binding protein fusion proteins in Mycobacterium smegmatis (2006), Protein Expr. Purif., 50, 128-136.
[Tremblay 2008] Tremblay, L.W.; Fan, F.; Vetting, M.W.; Blanchard, J.S. The 1.6 A crystal structure of Mycobacterium smegmatis MshC: the penultimate enzyme in the mycothiol biosynthetic pathway (2008), Biochemistry, 47, 13326-13335.
[Williams 2008] Williams, L.; Fan, F.; Blanchard, J.S.; Raushel, F.M. Positional isotope exchange analysis of the Mycobacterium smegmatis cysteine ligase (MshC) (2008), Biochemistry, 47, 4843-4850.
[Dosanjh 2008] Dosanjh, M.; Newton, G.L.; Davies, J. Characterization of a mycothiol ligase mutant of Rhodococcus jostii RHA1 (2008), Res. Microbiol., 159, 643-650.
[Gutierrez-Lugo 2009] Gutierrez-Lugo, M.T.; Baker, H.; Shiloach, J.; Boshoff, H.; Bewley, C.A. Dequalinium, a new inhibitor of Mycobacterium tuberculosis mycothiol ligase identified by high-throughput screening (2009), J. Biomol. Screen., 14, 643-652.
[Gutierrez-Lugo 2011] Gutierrez-Lugo, M.T.; Bewley, C.A. Susceptibility and mode of binding of the Mycobacterium tuberculosis cysteinyl transferase mycothiol ligase to tRNA synthetase inhibitors (2011), Bioorg. Med. Chem. Lett., 21, 2480-2483.
[Vilcheze 2011] Vilcheze, C.; Av-Gay, Y.; Barnes, S.W.; Larsen, M.H.; Walker, J.R.; Glynne, R.J.; Jacobs, W.R. Coresistance to isoniazid and ethionamide maps to mycothiol biosynthetic genes in Mycobacterium bovis (2011), Antimicrob. Agents Chemother., 55, 4422-4423.
[Patel 2017] Patel, K.; Song, F.; Andreana, P.R. Synthesis of substrate analogues as potential inhibitors for Mycobacterium tuberculosis enzyme MshC (2017), Carbohydr. Res., 453-454, 10-18 .
[Vargas 2016] Vargas, D.; Hageman, S.; Gulati, M.; Nobile, C.J.; Rawat, M. S-nitrosomycothiol reductase and mycothiol are required for survival under aldehyde stress and biofilm formation in Mycobacterium smegmatis (2016), IUBMB Life, 68, 621-628 .